Reaction: diphosphate (MNXM11) + H(+) (MNXM1) + dCMP (MNXM266) = dCTP (MNXM360) + H2O (WATER)
Mass and charge balanced.
Compounds:
- diphosphate (MNXM11; chebi:33019), HO7P2, charge -3, SMILES [H]OP(=O)([O-])OP(=O)([O-])[O-]
- H(+) (MNXM1; mnx:PROTON), H, charge 1, SMILES [H+]
- dCMP (MNXM266; chebi:57566), C9H12N3O7P, charge -2, SMILES NC1=NC(=O)N([C@H]2C[C@H](O)[C@@H](COP(=O)([O-])[O-])O2)C=C1
- dCTP (MNXM360; chebi:61481), C9H12N3O13P3, charge -4, SMILES NC1=NC(=O)N([C@H]2C[C@H](O)[C@@H](COP(=O)([O-])OP(=O)([O-])OP(=O)([O-])[O-])O2)C=C1
- H2O (WATER; mnx:WATER), H2O, charge 0, SMILES [H]O[H]

The same reaction in each source database:
- BiGG: H+ + Diphosphate + DCMP C9H12N3O7P = H2O H2O + DCTP C9H12N3O13P3
- BiGG: DCMP C9H12N3O7P + H+ + Diphosphate = DCTP C9H12N3O13P3 + H2O H2O
- KEGG: dCTP + H2O <=> dCMP + Diphosphate
- MetaCyc: dCTP + H2O => H+ + dCMP + diphosphate
- Rhea: dCTP + H2O = dCMP + diphosphate + H(+)
- SABIO-RK: H2O + dCTP = dCMP + Diphosphate
- ModelSEED: H2O + dCTP = PPi + 2 H+ + dCMP

Names: DCTP diphosphatase, mitochondrial; DCTP diphosphatase, nuclear; Nucleoside triphosphate pyrophosphorylase (dctp); dCTP nucleotidohydrolase; deoxycytidine 5'-triphosphate diphosphohydrolase; R01668; dCTP diphosphatase; dCTP pyrophosphatase; dCTPase; dctp pyrophosphatase; deoxy-CTPase; deoxycytidine triphosphatase; deoxycytidine-triphosphatase; dUTP diphosphatase; 8-oxo-dGTP diphosphatase; (d)CTP diphosphatase; ATP diphosphatase; nucleotide diphosphatase
EC numbers: 3.6.1; 3.6.1.12 (dCTP diphosphatase); 3.6.1.23 (dUTP diphosphatase); 3.6.1.55 (8-oxo-dGTP diphosphatase); 3.6.1.65 ((d)CTP diphosphatase); 3.6.1.8 (ATP diphosphatase); 3.6.1.9 (nucleotide diphosphatase)
Source identifiers: BiGG DCTPDPm, BiGG DCTPDPn, BiGG NTPP3, KEGG R01668, MetaCyc DCTP-PYROPHOSPHATASE-RXN, Rhea 22636, SABIO-RK 483, ModelSEED rxn01222
MetaNetX MNXR97203
